Automatic matches of the figure's words to Homo sapiens gene names (unchecked): IL1A, TNF, IL1B, GC, NFKB1

Caption: Positive regulatory loop of pro-inflammatory cytokines (IL-1 = interleukin-1, TNF-α = tumor necrosis factor-α) and NF-κB regulated by GC, Se and ROS in GO. Cigarette smoking is a major source of ROS.
Paper: Oxidative Stress, Nuclear Factor-κB Pathway and Current Smoking in Graves' Ophthalmopathy. Horea Ioan Ursu, et al. Eur Thyroid J. 2013 Mar;2(1):69-70. PMC3821501, Fig. 1
Pathway figure: Positive regulatory loop of pro-inflammatory cytokines (IL-1 = interleukin-1, TNFA = tumor necrosis factorA) and NFKB regulated by GC, Se and ROS in GO
